NrtR regulon
Mycobacterium leprae TN, RegPrecise 3

Biological process: NAD biosynthesis
Effector: Adenosine diphosphate ribose
Regulator family: NrtR
Regulator locus tag: ML1224
Regulog: NrtR - Mycobacteriaceae
Regulator type: Transcription factor
Regulation mode: repressor
Size: 4 genes in 2 operons
Method: comparative genomics reconstruction; positions are relative to the first gene's start codon

Regulated operons:
Operon nadA-nadB-nadC
  Site: GTTTTCGATTATAAGTCGAAAAC at -46 (score 7.6)
  nadA (ML1225): Quinolinate synthetase (EC 4.1.99.-)
  nadB (ML1226): L-aspartate oxidase (EC 1.4.3.16)
  nadC (ML1227): Quinolinate phosphoribosyltransferase [decarboxylating] (EC 2.4.2.19)
Operon nrtR
  Site: GTTTTCGACTTATAATCGAAAAC at -23 (score 7.6)
  nrtR (ML1224): Nudix-related transcriptional regulator NrtR
